A biochemical reaction

Equation
ATP + 7,8-Diaminononanoate + CO2 <=> ADP + Orthophosphate + Dethiobiotin

Compounds
  ATP (C00002, C10H16N5O13P3)
  ADP (C00008, C10H15N5O10P2)
  Orthophosphate (C00009, H3PO4)
  CO2 (C00011, CO2)
  7,8-Diaminononanoate (C01037, C9H20N2O2)
  Dethiobiotin (C01909, C10H18N2O3)

Substrate-product pairs
  ATP / ADP (RC00002)
  7,8-Diaminononanoate / Dethiobiotin (RC00868)

Pathways
  Biotin metabolism (map00780)
  Metabolic pathways (map01100)
  Biosynthesis of cofactors (map01240)

Modules
  Biotin biosynthesis, pimeloyl-ACP/CoA => biotin (M00123)
  Biotin biosynthesis, BioI pathway, long-chain-acyl-ACP => pimeloyl-ACP => biotin (M00573)
  Biotin biosynthesis, BioW pathway, pimelate => pimeloyl-CoA => biotin (M00577)

The reaction described above: 7,8-diaminononanoate:carbon-dioxide cyclo-ligase
KEGG reaction R03182

Enzymes
  dethiobiotin synthase (EC 6.3.3.3)

Orthologs
  dethiobiotin synthetase (bioD, K01935): budding yeast BIO4; E. coli bioD, bidA
  bifunctional dethiobiotin synthetase / spermidine---8-amino-7-oxononanoate transaminase (BIO3-BIO1, K19562): Arabidopsis BIO1

Comment
  two-step reaction (see R12933+R12934)

Cross-references
  RHEA: 15808
